NAD+ biosynthesis pathways
Biological Functions and Therapeutic Potential of NAD+ Metabolism in Gynecological Cancers. Subin Myong, et al. Cancers (Basel). 2024 Sep;16(17). PMC11394644, F1

NAD+ biosynthesis pathways. NAD+ is synthesized through three different pathways, the de novo, Preiss–Handler, and salvage pathways. (A) The de novo pathway is the longest pathway, utilizing tryptophan (Trp) to produce quinolinic acid (QA) through a reaction cascade that feeds into the Preiss–Handler pathway. (B) The Preiss–Handler pathway converts nicotinic acid (NA) that has come from a dietary source into NAMN via NAPRT, which is then converted to NAAD by NMNAT enzymes allowing for the final step of forming NAD+ through NADSYN. (C) The NAD+ salvage pathway uses NAM, a product of enzymatic NAD+ consumption, back into NAD+ with NAMPT, regulating the rate limiting reaction in the process. Created with BioRender.com accessed 3 September 2024

Text mining of the figure suggests these Homo sapiens genes: AFMID, KY, KYNU, NAPRT, NAMPT, HAAO, QPRT, CD38, NNMT
